Transport, Inner Membrane in Escherichia coli NA114 (part 2 of 3)
Subsystem of iECNA114_1301, a genome-scale metabolic model of Escherichia coli NA114. It holds 341 reactions and 236 genes.
The model file names no subsystems; reactions are grouped by the subsystem or pathway that their identifiers have in BiGG, VMH, KEGG or MetaCyc, so a group may be only a fragment of its pathway.

reaction | equation | compartment | EC | gene rule | PMID
Fumarate transport via proton symport (3 H) (periplasm) | Fumarate [periplasm] + 3 H+ [periplasm] -> Fumarate [cytosol] + 3 H+ [cytosol] | several | - | dcuA [ECNA114_4356] or dcuB [ECNA114_4304] or dcuC [ECNA114_0563] | -
Galactitol transport via PEP:Pyr PTS (periplasm) | Galactitol [periplasm] + Phosphoenolpyruvate [cytosol] -> Galactitol 1-phosphate [cytosol] + Pyruvate [cytosol] | several | - | gatA [ECNA114_2185] and gatB [ECNA114_2184] and gatC1 [ECNA114_2183] and ptsH [ECNA114_2492] and ptsI [ECNA114_2493] | -
D-glucuronate transport via proton symport, reversible (periplasm) | D-Glucuronate [periplasm] + H+ [periplasm] <-> D-Glucuronate [cytosol] + H+ [cytosol] | several | - | kdgT [ECNA114_4009] or exuT [ECNA114_3186] | -
D-glucose transport via ABC system (periplasm) | ATP [cytosol] + D-Glucose [periplasm] + H2O [cytosol] -> ADP [cytosol] + D-Glucose [cytosol] + H+ [cytosol] + Phosphate [cytosol] | several | 3.6.3.17 | mglA [ECNA114_2240] and mglB [ECNA114_2241] and mglC [ECNA114_2239] | -
D-galacturonate transport via proton symport, reversible (periplasm) | D-Galacturonate [periplasm] + H+ [periplasm] <-> D-Galacturonate [cytosol] + H+ [cytosol] | several | - | exuT [ECNA114_3186] | -
D-galactose transport via ABC system (periplasm) | ATP [cytosol] + D-Galactose [periplasm] + H2O [cytosol] -> ADP [cytosol] + D-Galactose [cytosol] + H+ [cytosol] + Phosphate [cytosol] | several | 3.6.3.17 | (mglA [ECNA114_2240] and mglB [ECNA114_2241] and mglC [ECNA114_2239]) or (yjfF [ECNA114_4452] and ytfQ [ECNA114_4449] and ytfR [ECNA114_4450] and ytfT [ECNA114_4451]) | -
D-galactose transport in via proton symport (periplasm) | D-Galactose [periplasm] + H+ [periplasm] -> D-Galactose [cytosol] + H+ [cytosol] | several | - | galP [ECNA114_2991] | -
D-glucose transport via PEP:Pyr PTS (periplasm) | D-Glucose [periplasm] + Phosphoenolpyruvate [cytosol] -> D-Glucose 6-phosphate [cytosol] + Pyruvate [cytosol] | several | - | (crr [ECNA114_2494] and ECNA114_1668 and ptsH [ECNA114_2492] and ptsI [ECNA114_2493]) or (crr [ECNA114_2494] and ECNA114_1158 and ptsH [ECNA114_2492] and ptsI [ECNA114_2493]) or (ECNA114_1862 and ECNA114_1863 and ECNA114_1864 and ptsH [ECNA114_2492] and ptsI [ECNA114_2493]) | -
D-glucose transport in via proton symport (periplasm) | D-Glucose [periplasm] + H+ [periplasm] -> D-Glucose [cytosol] + H+ [cytosol] | several | - | galP [ECNA114_2991] | -
D-Glucosamine 6-phosphate transport via phosphate antiport (periplasm) | D-Glucosamine 6-phosphate [periplasm] + 2 Phosphate [cytosol] -> D-Glucosamine 6-phosphate [cytosol] + 2 Phosphate [periplasm] | several | - | uhpT [ECNA114_3820] | -
D-glucosamine transport via PEP:Pyr PTS (periplasm) | D-Glucosamine [periplasm] + Phosphoenolpyruvate [cytosol] -> D-Glucosamine 6-phosphate [cytosol] + Pyruvate [cytosol] | several | - | ECNA114_1862 and ECNA114_1863 and ECNA114_1864 and ptsH [ECNA114_2492] and ptsI [ECNA114_2493] | -
L-glutamine transport via ABC system (periplasm) | ATP [cytosol] + L-Glutamine [periplasm] + H2O [cytosol] -> ADP [cytosol] + L-Glutamine [cytosol] + H+ [cytosol] + Phosphate [cytosol] | several | 3.6.3.21 | glnH [ECNA114_4680] and glnP [ECNA114_0743] and glnQ [ECNA114_0742] | -
L-glutamate transport via ABC system (periplasm) | ATP [cytosol] + L-Glutamate [periplasm] + H2O [cytosol] -> ADP [cytosol] + L-Glutamate [cytosol] + H+ [cytosol] + Phosphate [cytosol] | several | 3.6.3.21 | ybeJ [ECNA114_0594] and gltJ [ECNA114_0593] and gltK [ECNA114_0592] and gltL [ECNA114_0591] | -
4-aminobutyrate/glutamate antiport (periplasm) | 4-Aminobutanoate [cytosol] + L-Glutamate [periplasm] <-> 4-Aminobutanoate [periplasm] + L-Glutamate [cytosol] | several | - | xasA [ECNA114_3663] | -
4-aminobutyrate transport in via proton symport (periplasm) | 4-Aminobutanoate [periplasm] + H+ [periplasm] -> 4-Aminobutanoate [cytosol] + H+ [cytosol] | several | - | gabP [ECNA114_2694] | -
L-glutamate transport via proton symport, reversible (periplasm) | L-Glutamate [periplasm] + H+ [periplasm] <-> L-Glutamate [cytosol] + H+ [cytosol] | several | - | gltP [ECNA114_4253] | -
Glyceraldehyde facilitated diffusion (periplasm) | D-Glyceraldehyde [periplasm] <-> D-Glyceraldehyde [cytosol] | several | - | glpF [ECNA114_4066] | -
Glycine betaine transport via ABC system (periplasm) | ATP [cytosol] + Glycine betaine [periplasm] + H2O [cytosol] -> ADP [cytosol] + Glycine betaine [cytosol] + H+ [cytosol] + Phosphate [cytosol] | several | - | yehW [ECNA114_2217] and yehX [ECNA114_2218] and yehY [ECNA114_2219] and yehZ [ECNA114_2220] | -
Na+/glutamate symport (periplasm) | L-Glutamate [periplasm] + Sodium [periplasm] -> L-Glutamate [cytosol] + Sodium [cytosol] | several | - | gltS [ECNA114_3797] | -
Glycine betaine transport via proton symport (periplasm) | Glycine betaine [periplasm] + H+ [periplasm] -> Glycine betaine [cytosol] + H+ [cytosol] | several | - | proP [ECNA114_4293] | -
Sn-Glycerol 2-phosphate transport via ABC system (periplasm) | ATP [cytosol] + Glycerol 2-phosphate [periplasm] + H2O [cytosol] -> ADP [cytosol] + Glycerol 2-phosphate [cytosol] + H+ [cytosol] + Phosphate [cytosol] | several | - | ugpA [ECNA114_3558] and ugpB [ECNA114_3559] and ugpC [ECNA114_3556] and ugpE [ECNA114_3557] | -
Sn-Glycerol 3-phosphate transport via ABC system (periplasm) | ATP [cytosol] + Glycerol 3-phosphate [periplasm] + H2O [cytosol] -> ADP [cytosol] + Glycerol 3-phosphate [cytosol] + H+ [cytosol] + Phosphate [cytosol] | several | 3.6.3.20 | ugpA [ECNA114_3558] and ugpB [ECNA114_3559] and ugpC [ECNA114_3556] and ugpE [ECNA114_3557] | -
Glycerol-3-phosphate : phosphate antiporter (periplasm) | Glycerol 3-phosphate [periplasm] + Phosphate [cytosol] -> Glycerol 3-phosphate [cytosol] + Phosphate [periplasm] | several | - | glpT [ECNA114_2332] | -
D-glycerate transport via proton symport, reversible (periplasm) | (R)-Glycerate [periplasm] + H+ [periplasm] <-> (R)-Glycerate [cytosol] + H+ [cytosol] | several | - | ECNA114_2825 or yhaU [ECNA114_3208] | -
Guanosine transport in via proton symport (periplasm) | Guanosine [periplasm] + H+ [periplasm] -> Guanosine [cytosol] + H+ [cytosol] | several | - | nupG [ECNA114_3016] | -
Glycolate transport via proton symport, reversible (periplasm) | Glycolate [periplasm] + H+ [periplasm] <-> Glycolate [cytosol] + H+ [cytosol] | several | - | lldP [ECNA114_3050] | -
Glycolate transport via sodium symport (periplasm) | Glycolate [periplasm] + Sodium [periplasm] -> Glycolate [cytosol] + Sodium [cytosol] | several | - | actP [ECNA114_4243] | -
Glycerol transport via channel (periplasm) | Glycerol [cytosol] <-> Glycerol [periplasm] | several | - | glpF [ECNA114_4066] (can also be spontaneous) | -
Glycine transport in via proton symport (periplasm) | Glycine [periplasm] + H+ [periplasm] -> Glycine [cytosol] + H+ [cytosol] | several | - | cycA [ECNA114_4431] | -
Glycine transport in via proton symport (periplasm) | Glycine [periplasm] + H+ [periplasm] <-> Glycine [cytosol] + H+ [cytosol] | several | - | - | -
Glycine transport in via sodium symport (periplasm) | Glycine [periplasm] + Sodium [periplasm] -> Glycine [cytosol] + Sodium [cytosol] | several | - | yaaJ [ECNA114_4651] | -
Guanine transport in via proton symport (periplasm) | Guanine [periplasm] + H+ [periplasm] -> Guanine [cytosol] + H+ [cytosol] | several | - | yicE [ECNA114_3798] | -
Guanine transport via diffusion (periplasm) | Guanine [periplasm] <-> Guanine [cytosol] | several | - | - | -
H2O transport via diffusion (periplasm) | H2O [periplasm] <-> H2O [cytosol] | several | - | aqpZ [ECNA114_0817] (can also be spontaneous) | -
H2s transport (periplasm) | Hydrogen sulfide [cytosol] -> Hydrogen sulfide [periplasm] | several | - | none (spontaneous) | -
Sn-glycerol-3-phosphocholine transport via ABC system (periplasm) | ATP [cytosol] + Sn-Glycero-3-phosphocholine [periplasm] + H2O [cytosol] -> ADP [cytosol] + Sn-Glycero-3-phosphocholine [cytosol] + H+ [cytosol] + Phosphate [cytosol] | several | - | ugpA [ECNA114_3558] and ugpB [ECNA114_3559] and ugpC [ECNA114_3556] and ugpE [ECNA114_3557] | -
Hydrogen transport diffusion (periplasm) | Hydrogen [periplasm] <-> Hydrogen [cytosol] | several | - | none (spontaneous) | -
3-hydroxycinnamic acid transport via proton symport, reversible (periplasm) | 3-hydroxycinnamic acid [periplasm] + H+ [periplasm] <-> 3-hydroxycinnamic acid [cytosol] + H+ [cytosol] | several | - | ECNA114_0336 | -
Hexanoate transport via proton symport, reversible (periplasm) | H+ [periplasm] + Hexanoate (n-C6:0) [periplasm] <-> H+ [cytosol] + Hexanoate (n-C6:0) [cytosol] | several | - | atoE [ECNA114_2316] | -
Hypoxanthine transport (periplasm) | Hypoxanthine [periplasm] <-> Hypoxanthine [cytosol] | several | - | - | -
Sn-glycerol-3-phosphoethanolamine transport via ABC system (periplasm) | ATP [cytosol] + Sn-Glycero-3-phosphoethanolamine [periplasm] + H2O [cytosol] -> ADP [cytosol] + Sn-Glycero-3-phosphoethanolamine [cytosol] + H+ [cytosol] + Phosphate [cytosol] | several | - | ugpA [ECNA114_3558] and ugpB [ECNA114_3559] and ugpC [ECNA114_3556] and ugpE [ECNA114_3557] | -
L-histidine transport via ABC system (periplasm) | ATP [cytosol] + H2O [cytosol] + L-Histidine [periplasm] -> ADP [cytosol] + H+ [cytosol] + L-Histidine [cytosol] + Phosphate [cytosol] | several | 3.6.3.21 | hisJ [ECNA114_2399] and hisM [ECNA114_2397] and hisP [ECNA114_2396] and hisQ [ECNA114_2398] | -
L-histidine reversible transport via proton symport (periplasm) | H+ [periplasm] + L-Histidine [periplasm] <-> H+ [cytosol] + L-Histidine [cytosol] | several | - | aroP [ECNA114_0103] | -
Sn-glycerol-3-phosphoglycerol transport via ABC system (periplasm) | ATP [cytosol] + Glycerophosphoglycerol [periplasm] + H2O [cytosol] -> ADP [cytosol] + Glycerophosphoglycerol [cytosol] + H+ [cytosol] + Phosphate [cytosol] | several | - | ugpA [ECNA114_3558] and ugpB [ECNA114_3559] and ugpC [ECNA114_3556] and ugpE [ECNA114_3557] | -
L-homoserineserine efflux via proton symport | H+ [periplasm] + L-Homoserine [cytosol] -> H+ [cytosol] + L-Homoserine [periplasm] | several | - | ybiF [ECNA114_0756] or rhtB [ECNA114_4116] | -
L-isoleucine transport via ABC system (periplasm) | ATP [cytosol] + H2O [cytosol] + L-Isoleucine [periplasm] -> ADP [cytosol] + H+ [cytosol] + L-Isoleucine [cytosol] + Phosphate [cytosol] | several | - | livF [ECNA114_3560] and livG [ECNA114_3561] and livH [ECNA114_3563] and livJ [ECNA114_3569] and livM [ECNA114_3562] | -
L-isoleucine reversible transport via proton symport (periplasm) | H+ [periplasm] + L-Isoleucine [periplasm] <-> H+ [cytosol] + L-Isoleucine [cytosol] | several | - | brnQ [ECNA114_0378] | -
3-(3-hydroxyphenyl)propionate transport via proton symport, reversible (periplasm) | 3-(3-hydroxy-phenyl)propionate [periplasm] + H+ [periplasm] <-> 3-(3-hydroxy-phenyl)propionate [cytosol] + H+ [cytosol] | several | - | ECNA114_0336 | -
Na+/myo-inositol symporter (periplasm) | Myo-Inositol [periplasm] + Sodium [periplasm] -> Myo-Inositol [cytosol] + Sodium [cytosol] | several | - | ECNA114_3832 | -
Inosine transport in via proton symport (periplasm) | H+ [periplasm] + Inosine [periplasm] -> H+ [cytosol] + Inosine [cytosol] | several | - | nupG [ECNA114_3016] | -
Inosine transport in via proton symport (periplasm) | H+ [periplasm] + Inosine [periplasm] <-> H+ [cytosol] + Inosine [cytosol] | several | - | xapB [ECNA114_2482] | -
Isethionate transport via ABC system (periplasm) | ATP [cytosol] + H2O [cytosol] + Isethionic acid [periplasm] -> ADP [cytosol] + H+ [cytosol] + Isethionic acid [cytosol] + Phosphate [cytosol] | several | - | (tauA [ECNA114_0342] and tauB [ECNA114_0343] and tauC [ECNA114_0344]) or (ECNA114_1022 and ssuB [ECNA114_1019] and ssuC [ECNA114_1020]) | -
KDO(2)-lipid IV A transport via ABC system (periplasm) | ATP [cytosol] + H2O [cytosol] + KDO(2)-lipid IV(A) [cytosol] -> ADP [cytosol] + H+ [cytosol] + KDO(2)-lipid IV(A) [periplasm] + Phosphate [cytosol] | several | - | msbA [ECNA114_1000] | -
L-Lyxose transport via proton symport (periplasm) | H+ [periplasm] + L-Lyxose [periplasm] -> H+ [cytosol] + L-Lyxose [cytosol] | several | - | rhaT [ECNA114_4006] | -
D-Malate transport via proton symport (2 H) (periplasm) | 2 H+ [periplasm] + D-Malate [periplasm] -> 2 H+ [cytosol] + D-Malate [cytosol] | several | - | dctA [ECNA114_3676] | -
Maltohexaose transport via ABC system (periplasm) | ATP [cytosol] + H2O [cytosol] + Maltohexaose [periplasm] -> ADP [cytosol] + H+ [cytosol] + Maltohexaose [cytosol] + Phosphate [cytosol] | several | - | malE [ECNA114_4191] and malF [ECNA114_4190] and malG [ECNA114_4189] and malK [ECNA114_4192] | -
Maltopentaose transport via ABC system (periplasm) | ATP [cytosol] + H2O [cytosol] + Maltopentaose [periplasm] -> ADP [cytosol] + H+ [cytosol] + Maltopentaose [cytosol] + Phosphate [cytosol] | several | - | malE [ECNA114_4191] and malF [ECNA114_4190] and malG [ECNA114_4189] and malK [ECNA114_4192] | -
Maltotriose transport via ABC system (periplasm) | ATP [cytosol] + H2O [cytosol] + Maltotriose [periplasm] -> ADP [cytosol] + H+ [cytosol] + Maltotriose [cytosol] + Phosphate [cytosol] | several | 3.6.3 | malE [ECNA114_4191] and malF [ECNA114_4190] and malG [ECNA114_4189] and malK [ECNA114_4192] | -
Maltotetraose transport via ABC system (periplasm) | ATP [cytosol] + H2O [cytosol] + Maltotetraose [periplasm] -> ADP [cytosol] + H+ [cytosol] + Maltotetraose [cytosol] + Phosphate [cytosol] | several | 3.6.3 | malE [ECNA114_4191] and malF [ECNA114_4190] and malG [ECNA114_4189] and malK [ECNA114_4192] | -
Maltose transport via ABC system (periplasm) | ATP [cytosol] + H2O [cytosol] + Maltose [periplasm] -> ADP [cytosol] + H+ [cytosol] + Maltose [cytosol] + Phosphate [cytosol] | several | 3.6.3.19 | malE [ECNA114_4191] and malF [ECNA114_4190] and malG [ECNA114_4189] and malK [ECNA114_4192] | -
Maltose transport via PEP:Pyr PTS (periplasm) | Maltose [periplasm] + Phosphoenolpyruvate [cytosol] -> Maltose 6'-phosphate [cytosol] + Pyruvate [cytosol] | several | - | crr [ECNA114_2494] and ECNA114_1668 and ptsH [ECNA114_2492] and ptsI [ECNA114_2493] | -
L-lactate reversible transport via proton symport (periplasm) | H+ [periplasm] + L-Lactate [periplasm] <-> H+ [cytosol] + L-Lactate [cytosol] | several | - | lldP [ECNA114_3050] | -
Mannose-6-phosphate transport via phosphate antiport (periplasm) | D-Mannose 6-phosphate [periplasm] + 2 Phosphate [cytosol] -> D-Mannose 6-phosphate [cytosol] + 2 Phosphate [periplasm] | several | - | uhpT [ECNA114_3820] | -
2-O-alpha-mannosyl-D-glycerate transport via PEP:Pyr PTS (periplasm) | 2(alpha-D-Mannosyl)-D-glycerate [periplasm] + Phosphoenolpyruvate [cytosol] -> 2(alpha-D-Mannosyl-6-phosphate)-D-glycerate [cytosol] + Pyruvate [cytosol] | several | - | mngA [ECNA114_0666] and ptsH [ECNA114_2492] and ptsI [ECNA114_2493] | -
D-mannose transport via PEP:Pyr PTS (periplasm) | D-Mannose [periplasm] + Phosphoenolpyruvate [cytosol] -> D-Mannose 6-phosphate [cytosol] + Pyruvate [cytosol] | several | - | ECNA114_1862 and ECNA114_1863 and ECNA114_1864 and ptsH [ECNA114_2492] and ptsI [ECNA114_2493] | -
L-alanyl-D-glutamate transport in via proton symport (periplasm) | L-alanine-D-glutamate [periplasm] + H+ [periplasm] -> L-alanine-D-glutamate [cytosol] + H+ [cytosol] | several | - | dtpA [ECNA114_1682] or dtpB [ECNA114_3606] or yjdL [ECNA114_4316] or ybgH [ECNA114_0640] | -
L-alanyl-L-glutamate transport in via proton symport (periplasm) | L-alanine-L-glutamate [periplasm] + H+ [periplasm] -> L-alanine-L-glutamate [cytosol] + H+ [cytosol] | several | - | dtpA [ECNA114_1682] or dtpB [ECNA114_3606] or yjdL [ECNA114_4316] or ybgH [ECNA114_0640] | -
Melibiose transport in via antiport (periplasm) | H+ [periplasm] + Melibiose [cytosol] -> H+ [cytosol] + Melibiose [periplasm] | several | - | sotB [ECNA114_1611] | -
Mannitol transport via PEP:Pyr PTS (periplasm) | D-Mannitol [periplasm] + Phosphoenolpyruvate [cytosol] -> D-Mannitol 1-phosphate [cytosol] + Pyruvate [cytosol] | several | - | mtlA [ECNA114_3748] and ptsH [ECNA114_2492] and ptsI [ECNA114_2493] | -
Methanol reversible transport via diffusion (periplasm) | Methanol [periplasm] <-> Methanol [cytosol] | several | - | none (spontaneous) | -
D-methionine transport via ABC system (periplasm) | ATP [cytosol] + H2O [cytosol] + D-Methionine [periplasm] -> ADP [cytosol] + H+ [cytosol] + D-Methionine [cytosol] + Phosphate [cytosol] | several | - | yaeE [ECNA114_189] and metN [ECNA114_0190] and metQ [ECNA114_0188] | -
Manganese (Mn+2) transport in via proton symport (periplasm) | H+ [periplasm] + Manganese [periplasm] -> H+ [cytosol] + Manganese [cytosol] | several | - | ECNA114_2473 | -
L-methionine S-oxide transport via ABC system (periplasm) | ATP [cytosol] + H2O [cytosol] + L-Methionine Sulfoxide [periplasm] -> ADP [cytosol] + H+ [cytosol] + L-Methionine Sulfoxide [cytosol] + Phosphate [cytosol] | several | - | - | -
L-methionine R-oxide transport via ABC system (periplasm) | ATP [cytosol] + H2O [cytosol] + L-methionine-R-sulfoxide [periplasm] -> ADP [cytosol] + H+ [cytosol] + L-methionine-R-sulfoxide [cytosol] + Phosphate [cytosol] | several | - | - | -
L-methionine transport via ABC system (periplasm) | ATP [cytosol] + H2O [cytosol] + L-Methionine [periplasm] -> ADP [cytosol] + H+ [cytosol] + L-Methionine [cytosol] + Phosphate [cytosol] | several | - | yaeE [ECNA114_189] and metN [ECNA114_0190] and metQ [ECNA114_0188] | -
Methanesulfonate transport via ABC system (periplasm) | ATP [cytosol] + H2O [cytosol] + Methanesulfonate [periplasm] -> ADP [cytosol] + H+ [cytosol] + Methanesulfonate [cytosol] + Phosphate [cytosol] | several | - | ECNA114_1022 and ssuB [ECNA114_1019] and ssuC [ECNA114_1020] | -
Nicotinic acid uptake (periplasm) | Nicotinate [periplasm] -> Nicotinate [cytosol] | several | - | - | -
L-leucine transport via ABC system (periplasm) | ATP [cytosol] + H2O [cytosol] + L-Leucine [periplasm] -> ADP [cytosol] + H+ [cytosol] + L-Leucine [cytosol] + Phosphate [cytosol] | several | - | (livF [ECNA114_3560] and livG [ECNA114_3561] and livH [ECNA114_3563] and livJ [ECNA114_3569] and livM [ECNA114_3562]) or (livF [ECNA114_3560] and livG [ECNA114_3561] and livH [ECNA114_3563] and livK [ECNA114_3564] and livM [ECNA114_3562]) | -
L-leucine reversible transport via proton symport (periplasm) | H+ [periplasm] + L-Leucine [periplasm] <-> H+ [cytosol] + L-Leucine [cytosol] | several | - | brnQ [ECNA114_0378] | -
NMN permease (periplasm) | NMN [periplasm] -> NMN [cytosol] | several | - | pnuC [ECNA114_0681] | -
NMN transport via NMN glycohydrolase (periplasm) | H2O [cytosol] + NMN [periplasm] -> H+ [cytosol] + Nicotinamide [cytosol] + Alpha-D-Ribose 5-phosphate [cytosol] | several | 3.2.2.14 | - | -
Lipoate transport via proton symport (periplasm) | H+ [periplasm] + Lipoate [periplasm] -> H+ [cytosol] + Lipoate [cytosol] | several | - | - | -
Phosphatidate transport via ABC system (n-C12:0, periplasm) | ATP [cytosol] + H2O [cytosol] + 1,2-didodecanoyl-sn-glycerol 3-phosphate [cytosol] -> ADP [cytosol] + H+ [cytosol] + 1,2-didodecanoyl-sn-glycerol 3-phosphate [periplasm] + Phosphate [cytosol] | several | - | msbA [ECNA114_1000] | -
Phosphatidate transport via ABC system (n-C14:0, periplasm) | ATP [cytosol] + H2O [cytosol] + 1,2-ditetradecanoyl-sn-glycerol 3-phosphate [cytosol] -> ADP [cytosol] + H+ [cytosol] + 1,2-ditetradecanoyl-sn-glycerol 3-phosphate [periplasm] + Phosphate [cytosol] | several | - | msbA [ECNA114_1000] | -
Phosphatidate transport via ABC system (n-C14:1, periplasm) | ATP [cytosol] + H2O [cytosol] + 1,2-ditetradec-7-enoyl-sn-glycerol 3-phosphate [cytosol] -> ADP [cytosol] + H+ [cytosol] + 1,2-ditetradec-7-enoyl-sn-glycerol 3-phosphate [periplasm] + Phosphate [cytosol] | several | - | msbA [ECNA114_1000] | -
Phosphatidate transport via ABC system (n-C16:0, periplasm) | ATP [cytosol] + H2O [cytosol] + 1,2-dihexadecanoyl-sn-glycerol 3-phosphate [cytosol] -> ADP [cytosol] + H+ [cytosol] + 1,2-dihexadecanoyl-sn-glycerol 3-phosphate [periplasm] + Phosphate [cytosol] | several | - | msbA [ECNA114_1000] | -
Phosphatidate transport via ABC system (n-C16:1, periplasm) | ATP [cytosol] + H2O [cytosol] + 1,2-dihexadec-9-enoyl-sn-glycerol 3-phosphate [cytosol] -> ADP [cytosol] + H+ [cytosol] + 1,2-dihexadec-9-enoyl-sn-glycerol 3-phosphate [periplasm] + Phosphate [cytosol] | several | - | msbA [ECNA114_1000] | -
Phosphatidate transport via ABC system (n-C18:0, periplasm) | ATP [cytosol] + H2O [cytosol] + 1,2-dioctadecanoyl-sn-glycerol 3-phosphate [cytosol] -> ADP [cytosol] + H+ [cytosol] + 1,2-dioctadecanoyl-sn-glycerol 3-phosphate [periplasm] + Phosphate [cytosol] | several | - | msbA [ECNA114_1000] | -
Phosphatidate transport via ABC system (n-C18:1, periplasm) | ATP [cytosol] + H2O [cytosol] + 1,2-dioctadec-11-enoyl-sn-glycerol 3-phosphate [cytosol] -> ADP [cytosol] + H+ [cytosol] + 1,2-dioctadec-11-enoyl-sn-glycerol 3-phosphate [periplasm] + Phosphate [cytosol] | several | - | msbA [ECNA114_1000] | -
Phenylacetaldehyde reversible transport via proton symport (periplasm) | H+ [periplasm] + Phenylacetaldehyde [periplasm] <-> H+ [cytosol] + Phenylacetaldehyde [cytosol] | several | - | - | -
Phosphatidylglycerol transport via ABC system (n-C18:0, periplasm) | ATP [cytosol] + H2O [cytosol] + Phosphatidylglycerol (dioctadecanoyl, n-C18:0) [cytosol] -> ADP [cytosol] + H+ [cytosol] + Phosphatidylglycerol (dioctadecanoyl, n-C18:0) [periplasm] + Phosphate [cytosol] | several | - | msbA [ECNA114_1000] | -
Phosphatidylglycerol transport via ABC system (n-C18:1, periplasm) | ATP [cytosol] + H2O [cytosol] + Phosphatidylglycerol (dioctadec-11-enoyl, n-C18:1) [cytosol] -> ADP [cytosol] + H+ [cytosol] + Phosphatidylglycerol (dioctadec-11-enoyl, n-C18:1) [periplasm] + Phosphate [cytosol] | several | - | msbA [ECNA114_1000] | -
Phosphatidylethanolamine transport via ABC system (n-C12:0, periplasm) | ATP [cytosol] + H2O [cytosol] + Phosphatidylethanolamine (didodecanoyl, n-C12:0) [cytosol] -> ADP [cytosol] + H+ [cytosol] + Phosphatidylethanolamine (didodecanoyl, n-C12:0) [periplasm] + Phosphate [cytosol] | several | - | msbA [ECNA114_1000] | -
Phosphatidylethanolamine transport via ABC system (n-C14:0, periplasm) | ATP [cytosol] + H2O [cytosol] + Phosphatidylethanolamine (ditetradecanoyl, n-C14:0) [cytosol] -> ADP [cytosol] + H+ [cytosol] + Phosphatidylethanolamine (ditetradecanoyl, n-C14:0) [periplasm] + Phosphate [cytosol] | several | - | msbA [ECNA114_1000] | -
Phosphatidylethanolamine transport via ABC system (n-C14:1, periplasm) | ATP [cytosol] + H2O [cytosol] + Phosphatidylethanolamine (ditetradec-7-enoyl, n-C14:1) [cytosol] -> ADP [cytosol] + H+ [cytosol] + Phosphatidylethanolamine (ditetradec-7-enoyl, n-C14:1) [periplasm] + Phosphate [cytosol] | several | - | msbA [ECNA114_1000] | -
Phosphatidylethanolamine transport via ABC system (n-C16:0, periplasm) | ATP [cytosol] + H2O [cytosol] + Phosphatidylethanolamine (dihexadecanoyl, n-C16:0) [cytosol] -> ADP [cytosol] + H+ [cytosol] + Phosphatidylethanolamine (dihexadecanoyl, n-C16:0) [periplasm] + Phosphate [cytosol] | several | - | msbA [ECNA114_1000] | -
Phosphatidylethanolamine transport via ABC system (n-C16:1, periplasm) | ATP [cytosol] + H2O [cytosol] + Phosphatidylethanolamine (dihexadec-9enoyl, n-C16:1) [cytosol] -> ADP [cytosol] + H+ [cytosol] + Phosphatidylethanolamine (dihexadec-9enoyl, n-C16:1) [periplasm] + Phosphate [cytosol] | several | - | msbA [ECNA114_1000] | -
Orotate transport via proton symport (2 H) (periplasm) | 2 H+ [periplasm] + Orotate [periplasm] -> 2 H+ [cytosol] + Orotate [cytosol] | several | - | dctA [ECNA114_3676] | -
Phosphatidylethanolamine transport via ABC system (n-C18:0, periplasm) | ATP [cytosol] + H2O [cytosol] + Phosphatidylethanolamine (dioctadecanoyl, n-C18:0) [cytosol] -> ADP [cytosol] + H+ [cytosol] + Phosphatidylethanolamine (dioctadecanoyl, n-C18:0) [periplasm] + Phosphate [cytosol] | several | - | msbA [ECNA114_1000] | -
Phosphatidylethanolamine transport via ABC system (n-C18:1, periplasm) | ATP [cytosol] + H2O [cytosol] + Phosphatidylethanolamine (dioctadec-11-enoyl, n-C18:1) [cytosol] -> ADP [cytosol] + H+ [cytosol] + Phosphatidylethanolamine (dioctadec-11-enoyl, n-C18:1) [periplasm] + Phosphate [cytosol] | several | - | msbA [ECNA114_1000] | -
Phosphatidylglycerol transport via ABC system (n-C12:0, periplasm) | ATP [cytosol] + H2O [cytosol] + Phosphatidylglycerol (didodecanoyl, n-C12:0) [cytosol] -> ADP [cytosol] + H+ [cytosol] + Phosphatidylglycerol (didodecanoyl, n-C12:0) [periplasm] + Phosphate [cytosol] | several | - | msbA [ECNA114_1000] | -
Phosphatidylglycerol transport via ABC system (n-C14:0, periplasm) | ATP [cytosol] + H2O [cytosol] + Phosphatidylglycerol (ditetradecanoyl, n-C14:0) [cytosol] -> ADP [cytosol] + H+ [cytosol] + Phosphatidylglycerol (ditetradecanoyl, n-C14:0) [periplasm] + Phosphate [cytosol] | several | - | msbA [ECNA114_1000] | -
Phosphatidylglycerol transport via ABC system (n-C14:1, periplasm) | ATP [cytosol] + H2O [cytosol] + Phosphatidylglycerol (ditetradec-7-enoyl, n-C14:1) [cytosol] -> ADP [cytosol] + H+ [cytosol] + Phosphatidylglycerol (ditetradec-7-enoyl, n-C14:1) [periplasm] + Phosphate [cytosol] | several | - | msbA [ECNA114_1000] | -
Phosphatidylglycerol transport via ABC system (n-C16:0, periplasm) | ATP [cytosol] + H2O [cytosol] + Phosphatidylglycerol (dihexadecanoyl, n-C16:0) [cytosol] -> ADP [cytosol] + H+ [cytosol] + Phosphatidylglycerol (dihexadecanoyl, n-C16:0) [periplasm] + Phosphate [cytosol] | several | - | msbA [ECNA114_1000] | -
Phosphatidylglycerol transport via ABC system (n-C16:1, periplasm) | ATP [cytosol] + H2O [cytosol] + Phosphatidylglycerol (dihexadec-9-enoyl, n-C16:1) [cytosol] -> ADP [cytosol] + H+ [cytosol] + Phosphatidylglycerol (dihexadec-9-enoyl, n-C16:1) [periplasm] + Phosphate [cytosol] | several | - | msbA [ECNA114_1000] | -
3-phenylpropionate transport via proton symport, reversible (periplasm) | H+ [periplasm] + Phenylpropanoate [periplasm] <-> H+ [cytosol] + Phenylpropanoate [cytosol] | several | - | hcaT [ECNA114_2615] | -